A human gene variant entry

[Variations]
- polymorphism; OmimVar: 111730

[Networks]
- Blood group carbohydrate antigen biosynthesis (nt06035)

This variant is B4GALNT2 Sd(a-) allele.
KEGG variant 124872v2, Homo sapiens
Type: 
Gene: B4GALNT2  beta-1,4-N-acetyl-galactosaminyltransferase 2 (SID blood group)

[References]
- Stenfelt L et al. Missense mutations in the C-terminal portion of the B4GALNT2-encoded glycosyltransferase underlying the Sd(a-) phenotype. Biochem Biophys Rep 19:100659 (2019) PMID:31367682
